Reaction: N-(6-aminohexanoyl)-6-aminohexanoate + H2O = 2 6-aminohexanoate
Mass and charge balanced.
Compounds:
- N-(6-aminohexanoyl)-6-aminohexanoate (MNXM2137; chebi:58798), C12H24N2O3, charge 0, SMILES [NH3+]CCCCCC(=O)NCCCCCC(=O)[O-]
- H2O (WATER; mnx:WATER), H2O, charge 0, SMILES [H]O[H]
- 6-aminohexanoate (MNXM2339; chebi:57826), C6H13NO2, charge 0, SMILES [NH3+]CCCCCC(=O)[O-]

The same reaction in each source database:
- BiGG: 2 6-Aminohexanoate = H2O H2O + N-(6-Aminohexanoyl)-6-aminohexanoate
- KEGG: N-(6-Aminohexanoyl)-6-aminohexanoate + H2O <=> 2 6-Aminohexanoate
- MetaCyc: 6-aminohexanoate linear dimer + H2O => 2 6-aminohexanoate
- Rhea: N-(6-aminohexanoyl)-6-aminohexanoate + H2O = 2 6-aminohexanoate
- ModelSEED: H2O + N-(6-Aminohexanoyl)-6-aminohexanoate = 2 Epsilcapramine

Names: N-(6-aminohexanoyl)-6-aminohexanoate amidohydrolase; 6-aminohexanoate-dimer hydrolase; 6-aminohexanoic acid oligomer hydrolase; N-(6-Aminohexanoyl)-6-aminohexanoate amidohydrolase; R00059; 6-aminohexanoate-oligomer exohydrolase
EC numbers: 3.5.1.46 (6-aminohexanoate-oligomer exohydrolase)
Source identifiers: BiGG AHXDH, KEGG R00059, MetaCyc RXN-3962, Rhea 21364, ModelSEED rxn00044
MetaNetX MNXR95638
